Pathway figure: Roles of Skin Langerhans Cells in Immune Tolerance and Cancer Immunity
Paper: The Roles of Skin Langerhans Cells in Immune Tolerance and Cancer Immunity. Li Zhou, et al. Vaccines (Basel). 2022 Sep;10(9):1380. PMC9503294, F2
Candidate Homo sapiens genes, from OCR of the figure and alias matching: STAT3, AHR, DSG3, CD207, CD4

Caption: Langerhans Cells in Inflammatory Skin Diseases. Right panel of the figure showed the tolerance induction function of LC in mild allergen induced contact hypersensitivity (CHS). RANKL expressed by KC inhibits CHS responses by augmenting the capacity of LC to expand Treg. Aryl hydrocarbon receptor (AhR) on human LC can be activated by agonist FICZ, which reduces FcεRI, upregulates Indoleamine 2,3-dioxygenase (IDO) and reduced inflammation. LC take up Desmoglein-3 (DSG3), a KC associated autoantigen, via Langerin (CD207) and present it through MHC-II to induce Treg proliferation. The left panel showed the pro-inflammatory role of activated LC under inflammatory milieu. In IMQ induced psoriasis dermatitis model, STAT3 activation in KC promotes LC IL-23 production via the p38α signaling pathway, the IL-23 produced by LC then activate skin gdT and other T cells to express and release IL-17 which in turn enhance the KC inflammation. However, in the late phase the IMQ model, LC-specific PDL-1 can help to ease the skin inflammation via PD1/PDL-1 axis. In a LC-specific inducible ovalbumin (OVA) expression mouse model, presentation of endogenous OVA by activated LC induces a recallable cytotoxic T lymphocyte (CTL) memory response, whereas OVA presentation by steady state LC results in Treg accumulation and CTL tolerance.
